Type: protein
Organism: Homo sapiens

Targets:
- [this protein] up-regulates Glycolysis (phenotype) (indirect). PMID 34929314
- [this protein] up-regulates the quantity of (S)-lactate (small molecule) by chemical modification. PMID 24929216
- [this protein] down-regulates the quantity of pyruvate (small molecule) by chemical modification. PMID 24929216

Regulator: LDHB
Identifier: P07195
Protein name: L-lactate dehydrogenase B chain